Relations of Homo sapiens TBX21 in Comparative Toxicogenomics Database, through Pathway Commons
This database curates links between chemicals and genes. Its gene-to-gene pairs are inferred by rule, often only because both genes are linked to the same chemical, so the cited papers may not show a direct effect.

TBX21 changes the state of ESR1 [PMID 20068169]; GREB1 [PMID 20068169]; XBP1 [PMID 20068169].
TBX21 controls expression of GREB1 [PMID 20068169]; XBP1 [PMID 20068169].
TBX21 has its expression controlled by TGFB1 [PMID 27783946].
TBX21 is affected by 2,3,7,8-tetrachlorodibenzodioxine [PMID 27783946]; N(alpha)-methyl-L-tryptophan [PMID 22595364, 31054353]; S-(1,2-dichlorovinyl)-L-cysteine [PMID 35811015]; aflatoxin B1 [PMID 30157460]; all-trans-retinoic acid [PMID 17118196]; benzo[a]pyrene [PMID 27901495, 30157460]; butanal [PMID 26079696]; formaldehyde [PMID 18849615]; fragrance [PMID 24768652]; nickel atom [PMID 24768652]; paracetamol [PMID 18544908, 22230336]; pentanal [PMID 26079696]; prostaglandin E2 [PMID 19273625]; silicon dioxide [PMID 25895662]; tebuconazole [PMID 30458266]; urethane [PMID 28818685].